A lipid-related gene of Rattus norvegicus (LIPID MAPS Proteome Database).

Summary: acts to lower surface tension in lung alveoli [RGD, Feb 2006]
Function: Pulmonary surfactant-associated proteins promote alveolar stability by lowering the surface tension at the air- liquid interface in the peripheral air spaces. SP-B increases the collapse pressure of palmitic acid to nearly 70 millinewtons per meter.
Similarity: Contains 1 saposin A-type domain
Similarity: Contains 3 saposin B-type domains
Subcellular Location: Secreted, extracellular space, surface film.
Subunit: Homodimer; disulfide-linked.
GO process: cellular response to mechanical stimulus (IEP); cellular response to nitric oxide (IEP); circadian rhythm (IEP); regulation of liquid surface tension (TAS); respiratory gaseous exchange (IEA); response to epidermal growth factor (IEP); response to glucocorticoid (IEP); response to glucose (IEP); response to growth factor (IEP); response to hyperoxia (IEP); response to hypoxia (IEP); response to interleukin-6 (IEP); response to lipopolysaccharide (IEP); response to vitamin A (IEP); sphingolipid metabolic process (IEA)
GO component: alveolar lamellar body (IDA); extracellular space (IDA); lysosome (IEA); multivesicular body (IDA)
Domains: Saposin; Saposin B; Saposin type A; Saposin-like; Saposin-like type B, 1; Saposin-like type B, 2

The entry described above is Sftpb, surfactant protein B (Rattus norvegicus).